Signaling pathway of apoptosis
Ameliorative Effect and Mechanism of the Purified Anthraquinone-Glycoside Preparation from Rheum Palmatum L. on Type 2 Diabetes Mellitus. Fang-Rong Cheng, et al. Molecules. 2019 Apr;24(8):1454. PMC6515271, F8

The signaling pathway of apoptosis. Hyperglycemia leads to the production of reactive oxygen species (ROS) and reactive nitrogen species (RNS) which change the membrane potential of mitochondria, leading to the release of cytochrome C (Cyt-c). It also leads to the expression of Fas ligand (FasL) and Fas, and they combine to form the Fas-associated death domain protein (FADD). The Cyt-c and FADD all activate caspase cascade reaction, leading to apoptosis.
